A drug group

Class:
  Neuropsychiatric agent
  DG01491  Muscarinic cholinergic receptor antagonist

This drug group is Hexocyclium.
KEGG drug group DG00039

Members:
  C07811  Hexocyclium
  D01003  Hexocyclium metilsulfate (INN)

Comment:
  ATC code: A03AB10
